Protein: IDH1 (isocitrate dehydrogenase (NADP(+)) 1)
Species: Homo sapiens
Database: PhosphoSitePlus regulatory sites
Protein type: Carbohydrate Metabolism - citrate (TCA) cycle; EC 1.1.1.42; Other Amino Acids Metabolism - glutathione; Oxidoreductase
UniProt: O75874

Modified sites with a known effect (4):
- Y42 phosphorylation: VELDLHSyDLGIENR | domain Iso_dh | function: molecular association, regulation | protein binding: IDH1 (induced) | PMID 30862724
- K115 acetylation: FREAIICkNIPRLVS | function: protein degradation; ubiquitination; intracellular localization | process: carcinogenesis, inhibited; cell growth, inhibited; apoptosis, induced | PMID 36352097
- K224 acetylation: KKYDGRFkDIFQEIY | domain Iso_dh | process: carcinogenesis, induced; cell motility, induced; cell growth, induced | note: regulates expression of miRNA in CRC cells; regulation of the acidic microenvironment of CRC cells;  expression of Ago2 and NHE1 protein in CRC cells and tissues;  K224R cells had a significantly higher pH value than that of the WT cells;  correlated with NHE1 expression, enhancing hydroxylation | PMID 37456829
- Y391 phosphorylation: PNVQRSDyLNTFEFM | domain Iso_dh | function: molecular association, regulation | other binding: Other (induced) | note: cofactor NADP+ binding to IDH1 | PMID 30862724
